1-deoxy-D-xylulose 5-phosphate reductoisomerase (gene DXR, UniProt Q4JV26, HMDBP12207); also called DXP reductoisomerase, 1-deoxyxylulose-5-phosphate reductoisomerase, 2-C-methyl-D-erythritol 4-phosphate synthase

Organism: Corynebacterium jeikeium K411
EC: 1.1.1.267
Specific function: Catalyzes the NADP-dependent rearrangement and reduction of 1-deoxy-D-xylulose-5-phosphate (DXP) to 2-C-methyl-D-erythritol 4-phosphate (MEP).
Domains: DXP_redisom_C (PF08436), DXP_reductoisom (PF02670), DXPR_C (PF13288)

Pathways:
Biosynthesis of secondary metabolites (map01110); isopentenyl diphosphate biosynthesis via DXP pathway; Terpenoid backbone biosynthesis (map00900)

Associated metabolites:
2-C-Methyl-D-erythritol

Gene Ontology:
Biological process: terpenoid biosynthetic process; isopentenyl diphosphate biosynthetic process, methylerythritol 4-phosphate pathway
Molecular function: metal ion binding; NADPH binding; 1-deoxy-D-xylulose-5-phosphate reductoisomerase activity

References:
PMID 15968079